Pathway figure: Impact of the ER stress response on the development of GVHD
Paper: ER stress: an emerging regulator in GVHD development. Hee-Jin Choi, et al. Front Immunol. 2023;14(NA):1212215. PMC10511645, F1
Possible Homo sapiens genes, matched automatically to the figure's text: XBP1, ERN1, ATF6, NFKB1, DDIT3, IL37, IL23A, EIF2AK3, TBX21

Caption: The impact of the ER stress response on the development of GVHD. The modulation of hematopoietic and non-hematopoietic cell function in the development of GVHD is significantly influenced by ER stress response. XBP-1 can interfere with the generation of antimicrobial peptides, change the microbiome composition, and trigger the apoptosis of intestinal epithelial cells (IECs). The IRE-1α/XBP-1 signaling pathway is crucial for both the development and antigen-presenting ability of dendritic cells (DCs). Additionally, CHOP plays a role in IL-23 production by DCs, which is important for Th17 differentiation in the development of GVHD. The activation of IRE-1 and ATF6 is related to the polarization and pro-inflammatory activity of macrophages. IRE-1 activation can induce T cell exhaustion and repress mitochondrial respiration, while PERK activation can reduce T-bet expression and subsequently decrease Th1 activation. However, mild activation of PERK can induce protective mitophagy and enhance T cell function. The induction of RIDD through XBP-1 inhibition resulted in a decrease of B cell pathogenicity. Activation of myofibroblast, which leads to accelerated fibrosis, is associated with the activation of IRE-1 and ATF6. Taken together, targeting the ER stress response may be an effective approach for controlling GVHD and malignant relapse.
